Rpl28: innate immunity interactions
Curated in InnateDB. Organism: Mus musculus.

- Eed physically associates with Rpl28 (physical association). coimmunoprecipitation, stem cell, embryo, PMID 24457600